Riboflavin metabolism in an organism that the file does not name
Subsystem of OptFlux repository model iFF708, a genome-scale metabolic model of an organism that the file does not name. It holds 11 reactions.

1. GTP cyclohydrolase-2
   GTP → formate + diphosphate + 2,5-diamino-6-hydroxy-4-(5'-phosphoribosylamino)-pyrimidine  (cytosol)

2. 5-amino-6-(5-phosphoribosylamino)uracil reductase
   2,5-diamino-6-hydroxy-4-(5'-phosphoribosylamino)-pyrimidine → 5-amino-6-(5-phosphoribosylamino)uracil + NH3  (cytosol)

3. 5-amino-6-(5-phosphoribosylamino)uracil reductase
   NADPH + 5-amino-6-(5-phosphoribosylamino)uracil → 5-amino-6-(5'-phosphoribitylamino)uracil + NADP(+)  (cytosol)

4. Pyrimidine phosphatase
   5-amino-6-(5'-phosphoribitylamino)uracil → 4-(1-D-ribitylamino)-5-amino-2,6-dihydroxypyrimidine + phosphate  (cytosol)

5. Riboflavin synthase alpha chain
   4-(1-D-ribitylamino)-5-amino-2,6-dihydroxypyrimidine + 3,4-dihydroxy-2-butanone 4-phosphate → 6,7-dimethyl-8-(1-D-ribityl)lumazine + phosphate  (cytosol)

6. Riboflavin kinase
   riboflavin + ATP → ADP + FMN  (mitochondria)

7. FAD synthetase
   FMN + ATP → diphosphate + FAD  (mitochondria)

8. 3,4-dihydroxy-2-butanone-4-phosphate synthase
   D-ribulose 5-phosphate → formate + 3,4-dihydroxy-2-butanone 4-phosphate  (cytosol)

9. Riboflavin kinase
   ATP + riboflavin → ADP + FMN  (cytosol)

10. FAD synthetase
   ATP + FMN → diphosphate + FAD  (cytosol)

11. Acid phosphatase PHO11
   FMN → riboflavin + phosphate  (cytosol)